Ortholog: 2-succinyl-5-enolpyruvyl-6-hydroxy-3-cyclohexene-1-carboxylate synthase
KEGG ortholog K02551
Symbol: menD
EC: 2.2.1.9

[Reactions catalysed]
  Isochorismate + 2-Oxoglutarate <=> 2-Succinyl-5-enolpyruvyl-6-hydroxy-3-cyclohexene-1-carboxylate + CO2 (R08165)

[Pathways]
  Ubiquinone and other terpenoid-quinone biosynthesis (map00130)
  Metabolic pathways (map01100)
  Biosynthesis of secondary metabolites (map01110)
  Biosynthesis of cofactors (map01240)

[Modules]
  Menaquinone biosynthesis, chorismate (+ polyprenyl-PP) => menaquinol (M00116)
  Phylloquinone biosynthesis, chorismate (+ phytyl-PP) => phylloquinol (M00932)

[Functional classification]
  Enzymes > 2. Transferases > 2.2  Transferring aldehyde or ketonic groups > 2.2.1  Transketolases and transaldolases > 2.2.1.9  2-succinyl-5-enolpyruvyl-6-hydroxy-3-cyclohexene-1-carboxylic-acid synthase

[Genes in model organisms]
  Escherichia coli K-12 MG1655: menD
  Bacillus subtilis subsp. subtilis 168: menD
  Mycobacterium tuberculosis H37Rv: menD
  Synechocystis sp. PCC 6803: menD

[Cross-references]
  COG: COG1165

[References]
  Jiang M et al. Menaquinone biosynthesis in Escherichia coli: identification of 2-succinyl-5-enolpyruvyl-6-hydroxy-3-cyclohexene-1-carboxylate as a novel intermediate and re-evaluation of MenD activity. Biochemistry 46:10979-89 (2007) doi:10.1021/bi700810x
